Sophorosyloxy-FAs-O-6-Acet (cpd36859) in ModelSEED biochemistry

Synonyms: a sophorosyloxyfatty acid  O(6'')-acetate

MetaCyc Sophorosyloxy-FAs-O-6-Acet

Formed in:
- H2O + Sophorosyloxy-FAs-O-6-Diacet <=> Acetate + H+ + Sophorosyloxy-FAs-O-6-Acet (rxn42416)
- Acetyl-CoA + Sophorosyloxy-Fatty-Acids <=> CoA + Sophorosyloxy-FAs-O-6-Acet (rxn44931)
Consumed in:
- Acetyl-CoA + Sophorosyloxy-FAs-O-6-Acet <=> CoA + Sophorosyloxy-FAs-O-6-Diacet (rxn43071)
- H2O + Sophorosyloxy-FAs-O-6-Acet <=> Acetate + H+ + Sophorosyloxy-Fatty-Acids (rxn45790)